MNXR147414: succinyl-CoA:3-oxo-acid CoA-transferase

Reaction: succinyl-CoA + a 3-oxo acid = succinate + 3-Oxoacyl-CoA
Not balanced or not checked.
Compounds:
- succinyl-CoA (MNXM1104774; chebi:57292), C25H35N7O19P3S, charge -5, SMILES CC(C)(COP(=O)([O-])OP(=O)([O-])OC[C@H]1O[C@@H](N2C=NC3=C2N=CN=C3N)[C@H](O)[C@@H]1OP(=O)([O-])[O-])[C@@H](O)C(=O)NCCC(=O)NCCSC(=O)CCC(=O)[O-]
- a 3-oxo acid (MNXM729543; chebi:35973), C3H2O3*, charge -1, SMILES [*]C(=O)CC(=O)[O-]
- succinate (MNXM25; chebi:30031), C4H4O4, charge -2, SMILES O=C([O-])CCC(=O)[O-]
- 3-Oxoacyl-CoA (MNXM728005; keggC:C00264), C24H37N7O18P3S*, charge 0, SMILES [*]C(=O)CC(=O)SCCNC(=O)CCNC(=O)[C@H](O)C(C)(C)COP(=O)(O)OP(=O)(O)OC[C@H]1O[C@@H](N2C=NC3=C2N=CN=C3N)[C@H](O)[C@@H]1OP(=O)(O)O
EC numbers: 2.8.3.5 (3-oxoacid CoA-transferase)

The same reaction in each source database:
- KEGG R01780 (succinyl-CoA:3-oxo-acid CoA-transferase): Succinyl-CoA + 3-Oxo acid <=> Succinate + 3-Oxoacyl-CoA
